# Subependymal giant cell astrocytoma
KEGG disease H01692
Category: Nervous system disease

Subependymal giant cell astrocytoma (SEGA) is the most common central nervous system tumor in patients with tuberous sclerosis complex (TSC). Although these lesions are generally benign and non-infiltrative, they commonly arise in the region of the foramen of Monro, where they can cause obstructive hydrocephalus and sudden death. TSC is an autosomal dominant genetic disorder caused by inactivating mutations in either the TSC1 or TSC2 genes. These mutations lead to constitutive upregulation of the mammalian target of rapamycin (mTOR) pathway, which affects many cellular processes involved in tumor growth. Clinical studies have demonstrated that mTOR inhibitors can induce regression of SEGA in patients with TSC, providing a viable alternative to surgical removal.

[Genes]
(TSC1) TSC1 (TSC complex subunit 1)
(TSC2) TSC2 (TSC complex subunit 2)

[Pathways]
mTOR signaling pathway (hsa04150)

[Networks]
mTOR signaling (nt06522)

[Drugs]
Everolimus

[Classification]
Human diseases in ICD-11 classification > 02 Neoplasms > Neoplasms of central nervous system or related structures > 2A00  Primary neoplasms of brain
Pathway-based classification of diseases > Signal transduction > nt06522  mTOR signaling

[Comment]
See also H00915 Tuberous sclerosis complex (TSC)

[Cross-references]
ICD-11: 2A00.0Y
MeSH: D001254

[References]
Franz DN. Everolimus in the treatment of subependymal giant cell astrocytomas, angiomyolipomas, and pulmonary and skin lesions associated with tuberous sclerosis complex. Biologics 7:211-21 (2013) PMID:24143074 [gene, drug]
Fohlen M et al. Identification of TSC1 or TSC2 mutation limited to the tumor in three cases of solitary subependymal giant cell astrocytoma using next-generation sequencing  technology. Childs Nerv Syst 36:961-965 (2020) PMID:32103336 [TSC1 TSC2]
